Reaction: 4 oxidized [2Fe-2S]-[ferredoxin] + spheroiden-2-one + 3 H2O = 4 reduced [2Fe-2S]-[ferredoxin] + spheroidene + 2 O2
Not balanced or not checked.
Compounds:
- oxidized [2Fe-2S]-[ferredoxin] (MNXM1089881; rheaG:10000)
- spheroiden-2-one (MNXM6437; chebi:62480), C41H58O2, charge 0, SMILES COC(C)(C)C(=O)/C=C/C(C)=C/C=C/C(C)=C/C=C/C(C)=C/C=C/C=C(C)/C=C/C=C(\C)CC/C=C(\C)CCC=C(C)C
- H2O (WATER; mnx:WATER), H2O, charge 0, SMILES [H]O[H]
- reduced [2Fe-2S]-[ferredoxin] (MNXM1089882; rheaG:10001)
- spheroidene (MNXM2433; chebi:35330), C41H60O, charge 0, SMILES COC(C)(C)C/C=C/C(C)=C/C=C/C(C)=C/C=C/C(C)=C/C=C/C=C(C)/C=C/C=C(\C)CC/C=C(\C)CCC=C(C)C
- O2 (MNXM735438; chebi:15379), O2, charge 0, SMILES O=O

The same reaction in each source database:
- Rhea: spheroidene + 4 reduced [2Fe-2S]-[ferredoxin] + 2 O2 + 4 H(+) = spheroiden-2-one + 4 oxidized [2Fe-2S]-[ferredoxin] + 3 H2O

Names: spheroidene monooxygenase
EC numbers: 1.14.15.9 (spheroidene monooxygenase)
Source identifiers: Rhea 33027
MetaNetX MNXR166826
